Organism: Homo sapiens

Complexes listed under this subunit:
- DGCR8 multiprotein complex: [this subunit], HSPA5, DDX5, NUCLEOLIN, HNRNPH1, FUS, HNRNPU, DHX9, ILF3, DGCR8, DDX17 [CORUM, Compleat; PMID 17765891]

Subunit: HNRNPR